10-(octyloxy)decyl-2-(trimethylammonium)ethyl phosphate
Homo sapiens, Comparative Toxicogenomics Database, MeSH C552819

10-(octyloxy)decyl-2-(trimethylammonium)ethyl phosphate results in decreased expression of protein:
- CLIC1, CLPP, LAT2, RPL23, RPL38, SF3A1 (PMID 23001822)

10-(octyloxy)decyl-2-(trimethylammonium)ethyl phosphate results in increased cleavage of protein:
- CASP7, CASP8, CASP9, PARP1 (PMID 23001822)

10-(octyloxy)decyl-2-(trimethylammonium)ethyl phosphate results in decreased phosphorylation of protein:
- PTEN (PMID 23001822)

Interactions in context:
- 10-(octyloxy)decyl-2-(trimethylammonium)ethyl phosphate inhibits the reaction [[IL3 protein co-treated with CSF2 protein co-treated with FLT3LG protein co-treated with KITLG protein] results in increased phosphorylation of AKT1 protein] (PMID 23001822)
- 10-(octyloxy)decyl-2-(trimethylammonium)ethyl phosphate results in decreased expression of and results in decreased phosphorylation of AKT1 protein (PMID 23001822)
- 10-(octyloxy)decyl-2-(trimethylammonium)ethyl phosphate results in increased cleavage of and results in increased activity of CASP3 protein (PMID 23001822)
- 10-(octyloxy)decyl-2-(trimethylammonium)ethyl phosphate inhibits the reaction [[IL3 protein co-treated with CSF2 protein co-treated with FLT3LG protein co-treated with KITLG protein] results in increased expression of LAT2 protein] (PMID 23001822)
- 10-(octyloxy)decyl-2-(trimethylammonium)ethyl phosphate inhibits the reaction [[IL3 protein co-treated with CSF2 protein co-treated with FLT3LG protein co-treated with KITLG protein] results in increased phosphorylation of RPS6 protein] (PMID 23001822)
- benzyloxycarbonylleucyl-leucyl-leucine aldehyde inhibits the reaction [10-(octyloxy)decyl-2-(trimethylammonium)ethyl phosphate results in decreased expression of LAT2 protein] (PMID 23001822)
- ixazomib inhibits the reaction [10-(octyloxy)decyl-2-(trimethylammonium)ethyl phosphate results in decreased expression of LAT2 protein] (PMID 23001822)
- LAT2 protein results in decreased susceptibility to 10-(octyloxy)decyl-2-(trimethylammonium)ethyl phosphate (PMID 23001822)
- methyl-beta-cyclodextrin promotes the reaction [10-(octyloxy)decyl-2-(trimethylammonium)ethyl phosphate results in decreased expression of LAT2 protein] (PMID 23001822)

Effects on cell and tissue processes:
- 10-(octyloxy)decyl-2-(trimethylammonium)ethyl phosphate results in increased apoptotic process, in Blood, Cell Line, Tumor (PMID 23001822)
